Reaction: L-histidine (MNXM1107769) + ATP (MNXM3) + L-methionine (MNXM738804) = ADP (MNXM40333) + Met-His (MNXM732129) + phosphate (MNXM9)
Not balanced or not checked.
Compounds:
- L-histidine (MNXM1107769; chebi:57595), C6H9N3O2, charge 0, SMILES [NH3+][C@@H](CC1=CNC=N1)C(=O)[O-]
- ATP (MNXM3; chebi:30616), C10H12N5O13P3, charge -4, SMILES NC1=NC=NC2=C1N=CN2[C@@H]1O[C@H](COP(=O)([O-])OP(=O)([O-])OP(=O)([O-])[O-])[C@@H](O)[C@H]1O
- L-methionine (MNXM738804; chebi:57844), C5H11NO2S, charge 0, SMILES CSCC[C@H]([NH3+])C(=O)[O-]
- ADP (MNXM40333; chebi:456216), C10H12N5O10P2, charge -3, SMILES NC1=NC=NC2=C1N=CN2[C@@H]1O[C@H](COP(=O)([O-])OP(=O)([O-])[O-])[C@@H](O)[C@H]1O
- Met-His (MNXM732129; seedM:cpd15614)
- phosphate (MNXM9; chebi:43474), HO4P, charge -2, SMILES [H]OP(=O)([O-])[O-]

The same reaction in each source database:
- ModelSEED: ATP + L-Methionine + L-Histidine = ADP + Phosphate + H+ + Met-His

Names: L-amino acid ligase (met-his); LAAL42

Source identifiers: ModelSEED rxn09933
MetaNetX MNXR145394
